Relations of Homo sapiens MTATP8P2 in Comparative Toxicogenomics Database, through Pathway Commons

MTATP8P2 is affected by perfluorooctanoic acid [PMID 36326898].